Miscellaneous in Homo sapiens (part 3 of 3)
Subsystem of Recon3D, a genome-scale metabolic model of Homo sapiens, version 3.01. It holds 374 reactions and 1054 genes.

253. Glycerol-3-Phosphate 1-O-Acyltransferase, EC 2.3.1.15
   Trans-Hexadec-2-Enoyl Coenzyme A + Glycerol 3-Phosphate → CoA + 1-(9Z-Hexadecenoyl)-Glycero-3-Phosphate  (cytosol)
   Genes: GPAT3 or GPAT4
   Evidence: PMID 12573444, 17170135, 17389595

254. Glycerol-3-Phosphate 1-O-Acyltransferase, EC 2.3.1.15
   Stearoyl Coenzyme A (N-C18:0 Coenzyme A) + Glycerol 3-Phosphate → CoA + 1-Octadecanoyl-Sn-Glycero-3-Phosphate  (cytosol)
   Genes: GPAT3 or GPAT4
   Evidence: PMID 12573444, 17170135, 17389595

255. Glycerol-3-Phosphate 1-O-Acyltransferase, EC 2.3.1.15
   Octadecenoyl Coenzyme A (N-C18:1 Coenzyme A) + Glycerol 3-Phosphate → CoA + 1-(9Z-Octadecenoyl)-Sn-Glycero-3-Phosphate  (cytosol)
   Genes: GPAT3 or GPAT4
   Evidence: PMID 12573444, 17170135, 17389595

256. Glycerol-3-Phosphate 1-O-Acyltransferase, EC 2.3.1.15
   Linoleic Coenzyme A + Glycerol 3-Phosphate → CoA + 1-(9Z,12Z-Octadecadienoyl)-Glycero-3-Phosphate  (cytosol)
   Genes: GPAT3 or GPAT4
   Evidence: PMID 12573444, 17170135, 17389595

257. Glycerol-3-Phosphate 1-O-Acyltransferase, EC 2.3.1.15
   Arachidonoyl Coenzyme A + Glycerol 3-Phosphate → CoA + 1-(5Z,8Z,11Z,14Z-Eicosatetraenoyl)-Sn-Glycero-3-Phosphate  (cytosol)
   Genes: GPAT3 or GPAT4
   Evidence: PMID 12573444, 17170135, 17389595

258. NAD (P)H Dehydrogenase (Quinone), EC 1.6.5.2, 1.10.99.2
   H+ + NADH + Vitamin-K ⇌ NAD+ + Reduced-Vitamin-K  (cytosol)
   Genes: NQO2 or NQO1

259. Vitamin K:Oxidized-Dithiothreitol Oxidoreductase, EC 1.1.4.1
   H2O + Trans-1,2-Dithiane-4,5-Diol + Vitamin-K → 1,4-Dithiothreitol + Vitamin-K-Epoxide  (cytosol)
   Genes: VKORC1

260. L-Arginyl-tRNA (Arg):Protein Arginyltransferase, EC 2.3.2.8
   TRNA(Arg) + L-Arginyl-Protein ⇌ L-Arginyl-tRNA(Arg) + Protein  (cytosol)
   Genes: ATE1

261. Non-Specific Serine/Threonine Protein Kinase, EC 2.7.11.1, 2.7.11.8, 2.7.11.9, 2.7.11.10, 2.7.11.11, 2.7.11.12, 2.7.11.13, 2.7.11.17, 2.7.11.21, 2.7.11.22, 2.7.11.24, 2.7.11.25, 2.7.11.30, 2.7.12.1, 2.7.12.2
   ATP + Protein → ADP + Phosphoprotein  (cytosol)
   Genes: CAMKK1 or PRKAR2B or MAP3K14 or MAP3K9 or CDKL3 or MARK4 or CDKL5 or CAMK1G or CDK11A or DYRK4 or MAP4K3 or MAP4K5 or CLK1 or PRKCH or VRK2 or MAP2K3 or DAPK2 or TRIO or MAPK9 or EIF2AK2 or CDK14 or CAMK2B or RIOK2 or CDK17 or WNK1 or HIPK2 or PKN2 or MAP2K4 or SLK or PRKCQ or CDK13 or PRKCZ or ROCK1 or MAST4 or MAPK6 or TESK2 or CSNK2A2 or CAMK2A or MAP4K4 or RPS6KA2 or MYO3B or PRKACA or RPS6KA6 or SPEG or MARK2 or STK10 or MAP3K13 or NUAK1 or MARK3 or MAP2K7 or PAK3 or ARAF or MKNK1 or MOK or STK17B or ULK2 or MAP3K4 or MAST2 or EIF2AK1 or NLK or AURKA or MAPKAPK5 or IRAK3 or MAP3K20 or TRPM7 or MAP3K1 or MYO3A or SRPK1 or CDC7 or MAST3 or MKNK2 or MAPK1 or CDKL1 or VRK1 or RPS6KA5 or SGK2 or STK4 or CSNK2A1 or PAK5 or RIOK3 or PIM2 or CDK16 or STK24 or MAPK3 or SGK3 or RIPK2 or IKBKB or STK3 or MAP4K1 or DMPK or VRK3 or AURKC or DYRK1B or AKT2 or PRKD2 or MAST1 or CDK6 or PRKAG2 or LIMK1 or TGFBR1 or TESK1 or MAPK8 or BMPR1A or MAP3K8 or RPS6KB1 or PRKAR1A or MAP2K6 or MAPK10 or HIPK3 or CAMKK2 or MAK or MAPK14 or STK38 or CILK1 or PRP4K or TTK or CERT1 or CLK4 or CSNK1A1 or PRKAR2A or NEK11 or MAPKAPK3 or ACVR2B or NEK4 or ACVR1 or STK16 or PASK or STK25 or PRKD3 or AAK1 or MARK1 or AKT3 or CDK18 or NEK2 or RPS6KA1 or STK11 or SGK1 or TRPM6 or NEK6 or NEK9 or MASTL or ACVR2A or CIT or PKN1 or CDK2 or ACVR1C or RIOK1 or GTF2F1 or STK35 or WNK4 or PRKCG or MAP2K2 or DYRK2 or PKMYT1 or EIF2AK4 or RIPK3 or PRKCSH or STK33 or PAK4 or MAP3K10 or PNCK or LATS1 or PRKAB2 or RAF1 or PRKAA1 or CDK8 or DSTYK or DCLK1 or CSNK1G2 or CDK7 or IRAK2 or CAMK1 or ROCK2 or ERN2 or STK26 or TAOK3 or SRPK2 or MAP3K7 or AMHR2 or CDK4 or ACVR1B or NEK3 or RPS6KC1 or CDK9 or PRPF4 or PIM1 or RIPK1 or NEK1 or MAP2K5 or PAK6 or CDK15 or PRKG2 or BMPR1B or BMP2K or CDKL2 or ACVRL1 or MAP3K12 or TSSK4 or ULK3 or PDPK1 or MINK1 or CSNK1D or MAPK4 or HUNK or AKT1 or PLK4 or MAP3K6 or PRKACB or IKBKE or DYRK3 or MAP3K21 or CDC42BPA or CAMK2D or PLK2 or MYLK4 or TLK2 or CASK or TAF1 or PSKH2 or CAMK2G or PAK1 or ATM or CHEK1 or TAOK2 or LATS2 or CSNK1G3 or NEK7 or UHMK1 or CAMK4 or STK32B or PRKCA or LRRK1 or TNIK or CDK19 or TTN or CDK20 or MAPK13 or BUB1B or SMG1 or DYRK1A or BRAF or PINK1 or PSKH1 or KALRN or PKN3 or BRSK1 or TAOK1 or SIK3 or NEK8 or RPS6KA4 or PRKAA2 or TSSK3 or MAPKAPK2 or HIPK1 or STK36 or TGFBR2 or NUAK2 or PRKCI or SNRK or PRKCD or STK17A or CDK5 or FASTK or PRKACG or WNK2 or MELK or STK32C or ILK or WEE1 or MAPK7 or PRKCB or PLK1 or CDK12 or DAPK3 or ULK4 or MAP4K2 or PBK or MLKL or MAP2K1 or CSNK1G1 or STK32A or BUB1 or MAP3K2 or SIK2 or CDK1 or DCLK2 or PRKCE or CDC42BPG or EIF2AK3 or TP53RK or MOS or OXSR1 or MAP3K11 or PLK3 or BRSK2 or ATR or RPS6KB2 or CLK2 or ULK1 or RPS6KA3 or TSSK6 or ERN1 or GAK or AURKB or CLK3 or CSNK1A1L or PAK2 or MAP3K15 or MAPK15 or LMTK1 or LIMK2 or CAMK1D or RIPK4 or TBK1 or CHEK2 or PRKX or IRAK1 or PRKD1 or SRPK3 or CDK10 or MAPK11 or PRKG1 or BCR or MAPK12 or PRKAR1B or SBK1 or LRRK2 or STK31 or PIK3R4 or WNK3 or DAPK1 or NEK5 or MAP3K5 or IRAK4 or PIM3 or TLK1 or STK39 or CDC42BPB or MAP3K3 or BMPR2 or WHR1 or CSNK2B or CDKL4 or TSSK2 or STK38L or TSSK1B or CHUK or CSNK1E or WEE2 or CDK11B or CDK3 or PRKDC

262. Phosphoprotein Phosphohydrolase, EC 3.1.3.16
   H2O + Phosphoprotein → Orthophosphate + Protein  (cytosol)
   Genes: PPP5C or PHLPP2 or CTDP1 or PPP2R3A or PPP2R2C or DUSP13B or DUSP12 or PHLPP1 or SSH1 or PPEF1 or PPM1F or CDKN3 or PPM1A or PPP2CB or PPP2R1A or PPP3CB or DUSP3 or PTPMT1 or DUSP16 or EPM2A or DUSP22 or PPP2CA or PPM1G or PPP6C or PPP1R3C or DUSP1 or DUSP4 or PPP3CC or RPAP2 or STYXL1 or DUSP9 or PPP1R1B or ILKAP or DUSP26 or PPP1R1A or PPP2R1B or PPM1B or DUSP5 or PPP3CA or DUSP6 or SSH2 or DUSP10 or DUSP11 or CTDSP1 or CTDSPL or DUSP15 or PPP4C or PPP1R3A or PPEF2 or PPP2R2B or DUSP2 or DUSP23 or SSU72 or DUSP14 or DUSP19 or PPM1K or DUSP7 or PPM1M or UBLCP1 or DUSP18 or PPP2R3B or PPM1D or PPP1CA or SSH3 or PPM1E or CTDSP2 or PPP1R2 or DUSP8 or PPP1CC or PPP3R2 or DUSP28 or DUSP29 or DUSP21 or STYXL2 or PPP1CB or PPP3R1 or PPP2R2A or PGAM5

263. L-Glutaminyl-Peptide Gamma-Gluramyltransferase (Cyclizing), EC 2.3.2.5
   H+ + L-Glutaminyl-Peptide → Ammonium + 5-Oxoprolyl-Peptide  (cytosol)
   Genes: QPCT

264. Peptide-L-Methionine:Thioredoxin-Disulfide S-Oxidoreductase [L-Methionine (S)-S-Oxide-Forming], EC 1.8.4.11
   H2O + Oxidized Thioredoxin + Peptide-L-Methionine ⇌ Reduced Thioredoxin + Peptide-L-Methionine-(S)-S-Oxide  (cytosol)
   Genes: MSRA

265. Peptidyl-L-Lysyl-Peptide:Oxygen 6-Oxidoreductase (Deaminating), EC 1.4.3.13
   H2O + Oxygen + H+ + Peptidyl-L-Lysyl-Peptide → Hydrogen Peroxide + Ammonium + Peptidyl-Allysyl-Peptide  (cytosol)
   Genes: LOX or LOXL2

266. Rna-3'-Phosphate:Rna Ligase (Cyclizing, AMP-Forming), EC 6.5.1.4
   ATP + Rna-3-Terminal-Phosphate ⇌ H+ + AMP + Diphosphate + Rna-Terminal-2,3-Cyclic-Phosphate  (cytosol)
   Genes: RCL1 or RTCA

267. UDP-N-Acetylglucosamine-Lysosomal-Enzyme N-Acetylglucosaminephosphotransferase, EC 2.7.8.17
   Uridine-5'-Diphosphate-N-Acetyl-Alpha-D-Glucosamine + Lysosomal-Enzyme-D-Mannose ⇌ Uridine-5'-Monophosphate + Lysosomal-Enzyme-N-Acetyl-D-Glucosaminyl-Phospho-D-Mannose  (cytosol)
   Genes: GNPTAB

268. Formyl-L-Methionyl Peptide Amidohydrolase, EC 3.5.1.88
   H2O + Formyl-L-Methionyl-Peptide → H+ + Formate + Methionyl-Peptide  (cytosol)
   Genes: PDF

269. Diphospho-Myo-Inositol-Polyphosphate Diphosphohydrolase, EC 3.6.1.52
   H2O + Diphospho-Myo-Inositol-Polyphosphate → Orthophosphate + Myo-Inositol-Polyphosphate  (cytosol)
   Genes: NUDT3 or NUDT10 or NUDT4 or NUDT11

270. Acyloxyacyl Hydrolase, EC 3.1.1.77
   2 H2O + 3-(Acyloxy)Acyl-Group-Of-Bacterial-Toxin → 2 Fatty-Acid-Ld-Tg1-Pool + 3-Hydroxyacyl-Group-Of-Bacterial-Toxin  (cytosol)
   Genes: AOAH

271. HMR 9561
   H2O + Retinyl Palmitate → Hexadecanoate (N-C16:0) + Retinol  (extracellular space)
   Genes: CLPS
   Evidence: PMID 10769148, 8017323

272. 5-Methyltetrahydropteroyltri-L-Glutamate:L-Selenohomocysteine Se-Methyltransferase, EC 2.1.1.13
   Selenohomocysteine + 5-Methyltetrahydropteroyltri-L-Glutamate → Selenomethionine + Tetrahydropteroyltri-L-Glutamate  (cytosol)
   Genes: MTR

273. ATP:Protamine O-Phosphotransferase, EC 2.7.11.1
   ATP + Protamine → ADP + O-Phosphoprotamine  (cytosol)
   Genes: PRKAR2B or MARK4 or MAP4K3 or MAP4K5 or VRK2 or DAPK2 or TRIO or EIF2AK2 or RIOK2 or WNK1 or HIPK2 or SLK or ROCK1 or MAST4 or CSNK2A2 or MAP4K4 or RPS6KA2 or MYO3B or RPS6KA6 or SPEG or MARK2 or STK10 or NUAK1 or MARK3 or PAK3 or ARAF or MKNK1 or STK17B or ULK2 or MAST2 or EIF2AK1 or AURKA or MAPKAPK5 or IRAK3 or TRPM7 or VNN3P or MYO3A or SRPK1 or CDC7 or MAST3 or PRKY or MKNK2 or VRK1 or RPS6KA5 or SGK2 or STK4 or CSNK2A1 or PAK5 or RIOK3 or PIM2 or STK24 or SGK3 or RIPK2 or STK3 or MAP4K1 or DMPK or VRK3 or AURKC or AKT2 or MAST1 or LIMK1 or RPS6KB1 or PRKAR1A or HIPK3 or STK38 or PRP4K or CSNK1A1 or PRKAR2A or NEK11 or MAPKAPK3 or NEK4 or STK16 or PASK or AAK1 or MARK1 or AKT3 or NEK2 or RPS6KA1 or SGK1 or TRPM6 or NEK6 or NEK9 or MASTL or CIT or RIOK1 or GTF2F1 or STK35 or WNK4 or PKMYT1 or EIF2AK4 or RIPK3 or PRKCSH or STK33 or PAK4 or LATS1 or RAF1 or DSTYK or DCLK1 or CSNK1G2 or IRAK2 or ROCK2 or ERN2 or STK26 or TAOK3 or SRPK2 or NEK3 or RPS6KC1 or PRPF4 or PIM1 or RIPK1 or NEK1 or PAK6 or BMP2K or TSSK4 or ULK3 or PDPK1 or MINK1 or CSNK1D or HUNK or AKT1 or MAP3K21 or CDC42BPA or MYLK4 or TLK2 or CASK or TAF1 or PSKH2 or PAK1 or ATM or CHEK1 or TAOK2 or LATS2 or CSNK1G3 or NEK7 or UHMK1 or STK32B or LRRK1 or TNIK or TTN or BUB1B or SMG1 or BRAF or PINK1 or PSKH1 or KALRN or BRSK1 or TAOK1 or SIK3 or NEK8 or RPS6KA4 or TSSK3 or MAPKAPK2 or HIPK1 or STK36 or NUAK2 or SNRK or STK17A or WNK2 or MELK or STK32C or ILK or WEE1 or DAPK3 or ULK4 or MAP4K2 or MLKL or CSNK1G1 or STK32A or BUB1 or SIK2 or DCLK2 or CDC42BPG or EIF2AK3 or TP53RK or MOS or OXSR1 or BRSK2 or ATR or RPS6KB2 or FKBP9P1 or ULK1 or RPS6KA3 or TSSK6 or ERN1 or GAK or AURKB or CSNK1A1L or PAK2 or LMTK1 or LIMK2 or RIPK4 or CHEK2 or IRAK1 or SRPK3 or BCR or PRKAR1B or SBK1 or LRRK2 or STK31 or PIK3R4 or WNK3 or DAPK1 or NEK5 or IRAK4 or PIM3 or TLK1 or STK39 or CDC42BPB or WHR1 or TSSK2 or STK38L or TSSK1B or CSNK1E or WEE2 or HYAL6P or PRKDC

274. D-Alanine:D-Alanine Ligase (ADP-Forming), EC 6.3.2.4
   ATP + 2 D-Alanine → H+ + ADP + Orthophosphate + D-Alanyl-D-Alanine  (cytosol)

275. Protein Disulfide-Isomerase, EC 5.3.4.1
   Reduced Glutathione + Insulin-(SS) → Glutathione Disulfide (Oxidized Glutathione) + Insulin-(SH)2  (cytosol)
   Genes: PDIA5 or PDIA6 or PDIA4 or TMX3 or PDIA3 or PDIA2 or P4HB

276. NADH:Ferricytochrome-B5 Oxidoreductase, EC 1.6.2.2
   NADH + 2 Ferricytochrome B5 → H+ + NAD+ + 2 Ferrocytochrome B5  (cytosol)
   Genes: CYB5R3 or CYB5R1 or CYB5R2
   Evidence: PMID 2500149, 6841358, 7294831, 8143727

277. Steroyl Coenzyme A, Hydrogen-Donor:Oxygen Oxidoreductase Polyunsaturated Fatty Acid Biosynthesis, EC 1.14.19.1
   Oxygen + 2 H+ + Palmitoyl Coenzyme A (N-C16:0 Coenzyme A) + 2 Ferrocytochrome B5 → 2 H2O + Palmitoleyl Coenzyme A + 2 Ferricytochrome B5  (cytosol)
   Genes: SCD or SCD5
   Evidence: PMID 15907797, 17530838, 18286258

278. Steroyl Coenzyme A, Hydrogen-Donor:Oxygen Oxidoreductase Polyunsaturated Fatty Acid Biosynthesis, EC 1.14.19.1
   Oxygen + 2 H+ + Stearoyl Coenzyme A (N-C18:0 Coenzyme A) + 2 Ferrocytochrome B5 → 2 H2O + Octadecenoyl Coenzyme A (N-C18:1 Coenzyme A) + 2 Ferricytochrome B5  (cytosol)
   Genes: SCD or SCD5
   Evidence: PMID 15907797, 17530838, 18286258

279. L-Histidine:4-Aminobutanoate Ligase (AMP-Forming), EC 6.3.2.11
   ATP + 4-Aminobutanoate + L-Histidine → 2 H+ + AMP + Diphosphate + Homocarnosine  (cytosol)
   Genes: CARNS1
   Evidence: PMID 448355, 487087

280. Alpha-Aminobutyryl Histidine Hydrolase, EC 3.4.13.3
   H2O + H+ + Homocarnosine → 4-Aminobutanoate + L-Histidine  (cytosol)
   Evidence: PMID 2334521, 4026801

281. Gentisate Aldehyde:NAD+ Oxidoreductase Tyrosine Metabolism, EC 1.2.1.29
   H2O + NAD+ + Gentisate Aldehyde ⇌ 2 H+ + NADH + 2,5-Dihydroxybenzoate  (cytosol)
   Evidence: PMID 11569919, 16143537

282. Aldehyde Oxidase Tyrosine Metabolism, EC 1.2.3.1
   Hydrogen Peroxide + H+ + 2,5-Dihydroxybenzoate ⇌ H2O + Oxygen + Gentisate Aldehyde  (cytosol)
   Genes: AOX1
   Evidence: PMID 11569919, 16143537

283. (S)-Methylmalonate Semialdehyde:NAD+ Oxidoreductase Valine, Leucine And Isoleucine Degradation, EC 1.2.1.3
   H2O + NAD+ + 2-Methyl-3-Oxopropanoate ⇌ 2 H+ + NADH + Methylmalonate  (cytosol)
   Genes: ALDH3A2 or ALDH2 or ALDH1B1 or ALDH9A1 or ALDH7A1
   Evidence: PMID 10947204, 10989432, 1527093, 16683190, 8120000, 8155713, 8634152, 9787093

284. (S)-Methylmalonate Semialdehyde:Oxygen Oxidoreductase Valine, Leucine And Isoleucine Degradation, EC 1.2.3.1
   Hydrogen Peroxide + H+ + Methylmalonate ⇌ H2O + Oxygen + 2-Methyl-3-Oxopropanoate  (cytosol)
   Genes: AOX1
   Evidence: PMID 11569919, 16143537

285. Sterol O-Acyltransferase, EC 2.3.1.26
   Cholesterol + Palmitoyl Coenzyme A (N-C16:0 Coenzyme A) → CoA + Cholest-5-En-3Beta-Yl Hexadecanoate  (endoplasmic reticulum)
   Genes: SOAT1 or SOAT2
   Evidence: PMID 2760547, 7822296, 9242919

286. Sterol Esterase, EC 3.1.1.13
   H2O + Cholest-5-En-3Beta-Yl Hexadecanoate → H+ + Cholesterol + Hexadecanoate (N-C16:0)  (endoplasmic reticulum)
   Genes: LIPA or CEL
   Evidence: PMID 11230747, 8112342

287. Sterol O-Acyltransferase, EC 2.3.1.26
   Cholesterol + Trans-Hexadec-2-Enoyl Coenzyme A → CoA + Cholest-5-En-3Beta-Yl (9Z-Hexadecenoate)  (endoplasmic reticulum)
   Genes: SOAT1 or SOAT2
   Evidence: PMID 2760547, 7822296, 9242919

288. Sterol Esterase, EC 3.1.1.13
   H2O + Cholest-5-En-3Beta-Yl (9Z-Hexadecenoate) → H+ + Cholesterol + Hexadecenoate (N-C16:1)  (endoplasmic reticulum)
   Genes: LIPA or CEL
   Evidence: PMID 11230747, 8112342

289. Sterol O-Acyltransferase, EC 2.3.1.26
   Cholesterol + Stearoyl Coenzyme A (N-C18:0 Coenzyme A) → CoA + Cholest-5-En-3Beta-Yl Octadecanoate  (endoplasmic reticulum)
   Genes: SOAT1 or SOAT2
   Evidence: PMID 2760547, 7822296, 9242919

290. Sterol Esterase, EC 3.1.1.13
   H2O + Cholest-5-En-3Beta-Yl Octadecanoate → H+ + Cholesterol + Octadecanoate (N-C18:0)  (endoplasmic reticulum)
   Genes: LIPA or CEL
   Evidence: PMID 11230747, 8112342

291. Sterol O-Acyltransferase, EC 2.3.1.26
   Cholesterol + Octadecenoyl Coenzyme A (N-C18:1 Coenzyme A) → CoA + Cholest-5-En-3B-Yl (9Z-Octadecenoate)  (endoplasmic reticulum)
   Genes: SOAT1 or SOAT2
   Evidence: PMID 2760547, 7822296, 9242919

292. Sterol Esterase, EC 3.1.1.13
   H2O + Cholest-5-En-3B-Yl (9Z-Octadecenoate) → H+ + Cholesterol + Octadecenoate (N-C18:1)  (endoplasmic reticulum)
   Genes: LIPA or CEL
   Evidence: PMID 11230747, 8112342

293. Sterol O-Acyltransferase, EC 2.3.1.26
   Cholesterol + Linoleic Coenzyme A → CoA + Cholest-5-En-3Beta-Yl (9Z,12Z-Octadecadienoate)  (endoplasmic reticulum)
   Genes: SOAT1 or SOAT2
   Evidence: PMID 2760547, 7822296, 9242919

294. Sterol Esterase, EC 3.1.1.13
   H2O + Cholest-5-En-3Beta-Yl (9Z,12Z-Octadecadienoate) → H+ + Cholesterol + Linoleate  (endoplasmic reticulum)
   Genes: LIPA or CEL
   Evidence: PMID 11230747, 8112342

295. Sterol O-Acyltransferase, EC 2.3.1.26
   Cholesterol + Gamma-Linolenoyl Coenzyme A → CoA + Cholest-5-En-3Beta-Yl (9Z,12Z,15Z-Octadecatrienoate)  (endoplasmic reticulum)
   Genes: SOAT1 or SOAT2
   Evidence: PMID 2760547, 7822296, 9242919

296. Sterol Esterase, EC 3.1.1.13
   H2O + Cholest-5-En-3Beta-Yl (9Z,12Z,15Z-Octadecatrienoate) → H+ + Cholesterol + Alpha-Linolenate  (endoplasmic reticulum)
   Genes: LIPA or CEL
   Evidence: PMID 11230747, 8112342

297. Sterol O-Acyltransferase, EC 2.3.1.26
   Cholesterol + Gamma-Linolenoyl Coenzyme A → CoA + Cholesterol-Ester-Gamma-Lin  (endoplasmic reticulum)
   Genes: SOAT1 or SOAT2
   Evidence: PMID 2760547, 7822296, 9242919

298. Sterol Esterase, EC 3.1.1.13
   H2O + Cholesterol-Ester-Gamma-Lin → H+ + Cholesterol + Gamma-Linolenate  (endoplasmic reticulum)
   Genes: LIPA or CEL
   Evidence: PMID 11230747, 8112342

299. Sterol O-Acyltransferase, EC 2.3.1.26
   Cholesterol + Arachidonoyl Coenzyme A → CoA + Cholest-5-En-3Beta-Yl (5Z,8Z,11Z,14Z-Eicosatetraenoate)  (endoplasmic reticulum)
   Genes: SOAT1 or SOAT2
   Evidence: PMID 2760547, 7822296, 9242919

300. Sterol Esterase, EC 3.1.1.13
   H2O + Cholest-5-En-3Beta-Yl (5Z,8Z,11Z,14Z-Eicosatetraenoate) → Arachidonate + H+ + Cholesterol  (endoplasmic reticulum)
   Genes: LIPA or CEL
   Evidence: PMID 11230747, 8112342

301. 2-Deoxyuridine 5-Diphosphate:Oxidized-Thioredoxin 2-Oxidoreductase, EC 1.17.4.1
   H2O + Deoxyadenosine Diphosphate + Oxidized Thioredoxin → ADP + Reduced Thioredoxin  (mitochondrion)
   Genes: RRM2B and RRM1 and RRM2
   Evidence: PMID 5553404, 5671058

302. NADPH:Oxidized-Thioredoxin Oxidoreductase, EC 1.8.1.9
   NADP+ + Reduced Thioredoxin → H+ + NADPH + Oxidized Thioredoxin  (mitochondrion)
   Genes: TXNRD2 or TXNRD1
   Evidence: PMID 5553404, 5671058

303. 2-Deoxyuridine 5-Diphosphate:Oxidized-Thioredoxin 2-Oxidoreductase, EC 1.17.4.1
   H2O + Deoxyguanosine-5'-Diphosphate + Oxidized Thioredoxin → GDP + Reduced Thioredoxin  (mitochondrion)
   Genes: RRM2B and RRM1 and RRM2
   Evidence: PMID 5553404, 5671058

304. RE2026C
   5-(S-L-Cysteinyl)-Dopaquinone ⇌ H2O + H+ + 1,4-Benzothiazine-O-Quinonimine  (cytosol)
   Evidence: PMID 10490271, 10806337

305. RE2027C
   5-S-Cysteinyldopa + 1,4-Benzothiazine-O-Quinonimine ⇌ 5-(S-L-Cysteinyl)-Dopaquinone + 3,4-Dihydro-1,4-Benzothiazine-3-Carboxylate  (cytosol)
   Evidence: PMID 10490271, 10806337

306. RE2028C
   3,4-Dihydro-1,4-Benzothiazine-3-Carboxylate → 2 H+ + CO2 + Benzothiazine  (cytosol)
   Evidence: PMID 10490271, 10806337

307. RE2029C
   H2O + Benzothiazine → 3,5-Dihydroxy-3,4-Dihydro-1,4-Benzothiazine  (cytosol)
   Evidence: PMID 10490271, 10806337

308. RE2848, EC 3.5.1.15
   5 H+ + 5 Superoxide + 3 Cervonic Acid, C22:6 N-3 ⇌ 4 H2O + 3 11-Peroxy-Docosahexaenoate  (cytosol)
   Evidence: PMID 10694406

309. HMR_1406, EC 1.14.99.1
   H+ + 11-Peroxy-Docosahexaenoate ⇌ Superoxide + Cervonic Acid, C22:6 N-3  (cytosol)
   Evidence: PMID 10694406

310. RE2849, EC 3.1.2.2
   5 H+ + 5 Superoxide + 3 Cervonic Acid, C22:6 N-3 ⇌ 4 H2O + 3 7-Peroxy-Docosahexaenoate  (cytosol)
   Evidence: PMID 10694406

311. HMR_1403, EC 1.13.11.33
   H+ + 7-Peroxy-Docosahexaenoate ⇌ Superoxide + Cervonic Acid, C22:6 N-3  (cytosol)
   Evidence: PMID 10694406

312. RE2850, EC 3.1.2.2
   5 H+ + 5 Superoxide + 3 Cervonic Acid, C22:6 N-3 ⇌ 4 H2O + 3 14-Peroxy-Docosahexaenoate  (cytosol)
   Evidence: PMID 10694406

313. HMR_1407, EC 1.14.99.1
   H+ + 14-Peroxy-Docosahexaenoate ⇌ Superoxide + Cervonic Acid, C22:6 N-3  (cytosol)
   Evidence: PMID 10694406

314. RE2851, EC 3.1.2.2
   5 H+ + 5 Superoxide + 3 Cervonic Acid, C22:6 N-3 ⇌ 4 H2O + 3 17-Peroxy-Docosahexaenoate  (cytosol)
   Evidence: PMID 10694406

315. HMR_1409
   H+ + 17-Peroxy-Docosahexaenoate ⇌ Superoxide + Cervonic Acid, C22:6 N-3  (cytosol)
   Evidence: PMID 10694406

316. RE2852C
   5 H+ + 5 Superoxide + 3 Cervonic Acid, C22:6 N-3 ⇌ 4 H2O + 3 10-Peroxy-Docosahexaenoate  (cytosol)
   Evidence: PMID 10694406

317. RE2860C
   Oxygen + L-Ascorbate + 10-Peroxy-Docosahexaenoate → Monodehydroascorbate + 14-Hydroperoxy-H4-Neuroprostane  (cytosol)
   Evidence: PMID 10694406, 12088281

318. RE2872, EC 3.2.1.46
   H+ + L-Ascorbate + 14-Hydroperoxy-H4-Neuroprostane ⇌ H2O + Dehydroascorbide + 14-Hydroxy-E4-Neuroprostane  (cytosol)
   Evidence: PMID 10694406, 12088281

319. RE2866, EC 2.4.1.47
   H+ + L-Ascorbate + 7-Hydroperoxy-H4-Neuroprostane ⇌ H2O + Dehydroascorbide + 7-Hydroxy-E4-Neuroprostane  (cytosol)
   Evidence: PMID 10694406, 12088281

320. RE2867, EC 2.4.1.47
   H+ + L-Ascorbate + 7-Hydroperoxy-H4-Neuroprostane ⇌ H2O + Dehydroascorbide + 7-Hydroxy-D4-Neuroprostane  (cytosol)
   Evidence: PMID 10694406, 12088281

321. RE2868
   H+ + L-Ascorbate + 11-Hydroperoxy-H4-Neuroprostane ⇌ H2O + Dehydroascorbide + 11-Hydroxy-E4-Neuroprostane  (cytosol)
   Evidence: PMID 10694406, 12088281

322. RE2869
   H+ + L-Ascorbate + 11-Hydroperoxy-H4-Neuroprostane ⇌ H2O + Dehydroascorbide + 11-Hydroxy-D4-Neuroprostane  (cytosol)
   Evidence: PMID 10694406, 12088281

323. RE2870
   H+ + L-Ascorbate + 10-Hydroperoxy-H4-Neuroprostane ⇌ H2O + Dehydroascorbide + 10-Hydroxy-E4-Neuroprostane  (cytosol)
   Evidence: PMID 10694406, 12088281

324. RE2871
   H+ + L-Ascorbate + 10-Hydroperoxy-H4-Neuroprostane ⇌ H2O + Dehydroascorbide + 10-Hydroxy-D4-Neuroprostane  (cytosol)
   Evidence: PMID 10694406, 12088281

325. RE2873, EC 2.8.2.11
   H+ + L-Ascorbate + 14-Hydroperoxy-H4-Neuroprostane ⇌ H2O + Dehydroascorbide + 14-Hydroxy-D4-Neuroprostane  (cytosol)
   Evidence: PMID 10694406, 12088281

326. RE2874, EC 2.8.2.11
   H+ + L-Ascorbate + 13-Hydroperoxy-H4-Neuroprostane ⇌ H2O + Dehydroascorbide + 13-Hydroxy-E4-Neuroprostane  (cytosol)
   Evidence: PMID 10694406, 12088281

327. RE2878, EC 5.1.99.4
   H+ + L-Ascorbate + 20-Hydroperoxy-H4-Neuroprostane ⇌ H2O + Dehydroascorbide + 20-Hydroxy-D4-Neuroprostane  (cytosol)
   Evidence: PMID 10694406, 12088281

328. RE2880, EC 1.1.1.62
   H+ + L-Ascorbate + 20-Hydroperoxy-H4-Neuroprostane ⇌ H2O + Dehydroascorbide + 20-Hydroxy-E4-Neuroprostane  (cytosol)
   Evidence: PMID 10694406, 12088281

329. Peptidylglycine Monooxygenase, EC 1.14.17.3
   H2O + Dehydroascorbide + Peptidylamidoglycolate ⇌ Oxygen + H+ + L-Ascorbate + Peptidylglycine  (cytosol)
   Genes: PAM

330. HMR_1405, EC 1.14.99.1
   H+ + 10-Peroxy-Docosahexaenoate ⇌ Superoxide + Cervonic Acid, C22:6 N-3  (cytosol)
   Evidence: PMID 10694406

331. RE2853
   5 H+ + 5 Superoxide + 3 Cervonic Acid, C22:6 N-3 ⇌ 4 H2O + 3 16-Peroxy-Docosahexaenoate  (cytosol)
   Evidence: PMID 10694406

332. HMR_1408
   H+ + 16-Peroxy-Docosahexaenoate ⇌ Superoxide + Cervonic Acid, C22:6 N-3  (cytosol)
   Evidence: PMID 10694406

333. RE2854
   5 H+ + 5 Superoxide + 3 Cervonic Acid, C22:6 N-3 ⇌ 4 H2O + 3 8-Peroxy-Docosahexaenoate  (cytosol)
   Evidence: PMID 10694406

334. HMR_1404, EC 1.14.99.1
   H+ + 8-Peroxy-Docosahexaenoate ⇌ Superoxide + Cervonic Acid, C22:6 N-3  (cytosol)
   Evidence: PMID 10694406

335. RE2856
   7 Oxygen + 5 Cervonic Acid, C22:6 N-3 → 2 H2O + 4 11-Peroxy-Docosahexaenoate + 4-Hydroperoxy-H4-Neuroprostane  (cytosol)
   Evidence: PMID 10694406, 12088281

336. RE2864, EC 2.4.1.47
   2 H+ + 4-Hydroperoxy-H4-Neuroprostane ⇌ H2O + 4-Hydroxy-D4-Neuroprostane  (cytosol)
   Evidence: PMID 10694406, 12088281

337. RE2865, EC 2.4.1.47
   2 H+ + 4-Hydroperoxy-H4-Neuroprostane ⇌ H2O + 4-Hydroxy-E4-Neuroprostane  (cytosol)
   Evidence: PMID 10694406, 12088281

338. RE2857
   7 Oxygen + 5 Cervonic Acid, C22:6 N-3 → 2 H2O + 4 11-Peroxy-Docosahexaenoate + 7-Hydroperoxy-H4-Neuroprostane  (cytosol)
   Evidence: PMID 10694406, 12088281

339. RE2858
   7 Oxygen + 5 Cervonic Acid, C22:6 N-3 → 2 H2O + 4 14-Peroxy-Docosahexaenoate + 10-Hydroperoxy-H4-Neuroprostane  (cytosol)
   Evidence: PMID 10694406, 12088281

340. RE2859, EC 4.2.1.96
   7 Oxygen + 5 Cervonic Acid, C22:6 N-3 → 2 H2O + 4 7-Peroxy-Docosahexaenoate + 11-Hydroperoxy-H4-Neuroprostane  (cytosol)
   Evidence: PMID 10694406, 12088281

341. RE2861
   7 Oxygen + 5 Cervonic Acid, C22:6 N-3 → 2 H2O + 4 17-Peroxy-Docosahexaenoate + 13-Hydroperoxy-H4-Neuroprostane  (cytosol)
   Evidence: PMID 10694406, 12088281

342. RE2875, EC 2.8.2.11
   2 H+ + 13-Hydroperoxy-H4-Neuroprostane ⇌ H2O + 13-Hydroxy-D4-Neuroprostane  (cytosol)
   Evidence: PMID 10694406, 12088281

343. RE2862
   7 Oxygen + 5 Cervonic Acid, C22:6 N-3 → 2 H2O + 4 16-Peroxy-Docosahexaenoate + 20-Hydroperoxy-H4-Neuroprostane  (cytosol)
   Evidence: PMID 10694406, 12088281

344. RE2863, EC 2.4.1.47
   7 Oxygen + 5 Cervonic Acid, C22:6 N-3 → 2 H2O + 4 14-Peroxy-Docosahexaenoate + 17-Hydroperoxy-H4-Neuroprostane  (cytosol)
   Evidence: PMID 10694406, 12088281

345. RE2876, EC 2.8.2.11
   2 H+ + 17-Hydroperoxy-H4-Neuroprostane ⇌ H2O + 17-Hydroxy-E4-Neuroprostane  (cytosol)
   Evidence: PMID 10694406, 12088281

346. RE2877
   2 H+ + 17-Hydroperoxy-H4-Neuroprostane ⇌ H2O + 17-Hydroxy-D4-Neuroprostane  (cytosol)
   Evidence: PMID 10694406, 12088281

347. HMR_1410
   3 Oxygen + 2 Cervonic Acid, C22:6 N-3 → H+ + 11-Peroxy-Docosahexaenoate + 4-Hydroperoxy-H4-Neuroprostane  (cytosol)
   Evidence: PMID 12088281, 10694406

348. HMR_1411
   3 Oxygen + 2 Cervonic Acid, C22:6 N-3 → H+ + 11-Peroxy-Docosahexaenoate + 7-Hydroperoxy-H4-Neuroprostane  (cytosol)
   Evidence: PMID 12088281, 10694406

349. HMR_1412
   3 Oxygen + 2 Cervonic Acid, C22:6 N-3 → H+ + 14-Peroxy-Docosahexaenoate + 10-Hydroperoxy-H4-Neuroprostane  (cytosol)
   Evidence: PMID 12088281, 10694406

350. HMR_1413
   3 Oxygen + 2 Cervonic Acid, C22:6 N-3 → H+ + 7-Peroxy-Docosahexaenoate + 11-Hydroperoxy-H4-Neuroprostane  (cytosol)
   Evidence: PMID 12088281, 10694406

351. HMR_1414
   3 Oxygen + 2 Cervonic Acid, C22:6 N-3 → H+ + 17-Peroxy-Docosahexaenoate + 13-Hydroperoxy-H4-Neuroprostane  (cytosol)
   Evidence: PMID 12088281, 10694406

352. HMR_1416
   3 Oxygen + 2 Cervonic Acid, C22:6 N-3 → H+ + 14-Peroxy-Docosahexaenoate + 17-Hydroperoxy-H4-Neuroprostane  (cytosol)
   Evidence: PMID 12088281, 10694406

353. HMR_1417
   3 Oxygen + 2 Cervonic Acid, C22:6 N-3 → H+ + 16-Peroxy-Docosahexaenoate + 20-Hydroperoxy-H4-Neuroprostane  (cytosol)
   Evidence: PMID 12088281, 10694406

354. ATP:Phosphorylase-B Phosphotransferase;, EC 2.7.11.19
   4 ATP + 2 Phosphorylase-B → 4 ADP + Phosphorylase-A  (cytosol)
   Genes: PHKA2 or PHKA1 or PHKB or PHKG2 or PHKG1 or CALM1

355. [Phosphorylase A] Phosphohydrolase;, EC 3.1.3.17
   4 H2O + Phosphorylase-A → 4 Orthophosphate + 2 Phosphorylase-B  (cytosol)

356. ATP:Myosin-Light-Chain O-Phosphotransferase, EC 2.7.11.18
   H+ + ATP + Myosin-Light-Chain → ADP + Myosin-Light-Chain-Phosphate  (cytosol)
   Genes: MYLK or MYLK2 or OBSL1 or MYLK3 or MYLK4

357. [Myosin-Light-Chain]-Phosphate Phosphohydrolase, EC 3.1.3.53
   H2O + Myosin-Light-Chain-Phosphate → Orthophosphate + Myosin-Light-Chain  (cytosol)

358. [Pyruvate Dehydrogenase (Lipoamide)]-Phosphate Phosphohydrolase, EC 3.1.3.43
   H2O + [Pyruvate Dehydrogenase (Acetyl-Transferring)] Phosphate → Orthophosphate + [Pyruvate Dehydrogenase (Acetyl-Transferring)]  (cytosol)
   Genes: PDP1 or PDP2

359. ATP:[Pyruvate Dehydrogenase (Lipoamide)] Phosphotransferase, EC 2.7.11.2
   ATP + [Pyruvate Dehydrogenase (Acetyl-Transferring)] → H+ + ADP + [Pyruvate Dehydrogenase (Acetyl-Transferring)] Phosphate  (cytosol)
   Genes: PDK4 or PDK2 or PDK3 or PDK1

Boundary reactions, extracellular space, both ways: 1-Phosphatidyl-1D-Myo-Inositol; (12S)-12-hydroxyheptadeca-5,8,10-trienoic acid (12S-HHT); 5-S-Glutathionyl-L-Dopa; 5-S-Cysteinylglycine Dopa; 5-S-Cysteinyldopa; Galactosyl Glucosyl Ceramide; Gibberellin A1; Gm1Alpha; Gm2Alpha; Ganglioside Gm1; N-Acetyl-Beta-D-Galactosaminyl-(1->4)-[Alpha-N-Acetylneuraminosyl-(2->3)]-Beta-D-Galactosyl-Beta-D-Glucosyl-(1<->1)-Ceramide Anion; Gm1B; Gd1B; Gt1B; Nicotinamide Adenine Dinucleotide - Reduced.